Caption: Calvin–Benson Cycle Advances, RuBP Supply, and Photorespiratory Bypasses.RuBisCO catalyzes CO2 and O2 fixation. The product of CO2 fixation is the 3PGA that enters in the CBC and can be directed to starch biosynthesis and/or sugars in the cytosol (black arrows). In addition, the oxygenation drives the production of 2PGA, which is metabolized in the C2 photorespiratory pathway (blue arrows). Recently, three new synthetic photorespiratory bypasses have been proposed to improve the carbon assimilation and reduce photorespiration losses in C3 plants. See details in pink circles: (1) glycolate is diverted into glycerate within the chloroplast, shifting the release of CO2 from mitochondria to chloroplasts, and reducing ammonia release (dashed light-green arrows) (for details see ); (2) peroxisomal pathway, catalyzed by two Escherichia coli enzymes, converts glyoxylate into hydroxypyruvate and CO2 in a two-step process (brown) (for details see ); (3) lastly, bypass 3 is considered a non-real bypass since the glycolate is completely oxidized into CO2 inside chloroplasts by both newly introduced and native enzymes (dashed red arrows) (for details see , ). In parallel, overexpression of GDC (gray oval) in Arabidopsis increased net carbon assimilation. Besides this, RuBisCO activity is also limited by RuBP regeneration, which involves two main enzymes, SBPase and FBPA (yellow oval). The combination of SBPase and FBPA overexpression results in cumulative positive effects on leaf area and biomass accumulation (). Recent studies have shown that BSD2 (red star) chaperone is crucial for cyanobacterial RuBisCO assembly into functional enzyme in tobacco (). Therefore, all these changes are considered important checkpoint targets to optimize and improve the photosynthetic efficiency. 3PGA, 3-phosphoglycerate; CBC, Calvin–Benson cycle; FBPA, fructose-1,6-bisphosphate aldolase; SBPase, sedoheptulose-1,7-bisphosphatase; BSD2, bundle sheath defective 2 protein.
Paper: Engineering Improved Photosynthesis in the Era of Synthetic Biology. Willian Batista-Silva, et al. Plant Commun. 2020 Mar 9;1(2):100032. PMC7747996, F3
Pathway figure: Calvin–Benson Cycle Advances, RuBP Supply, and Photorespiratory Bypasses.RuBisCO catalyzes CO2 and O2 fixation
